PVRIG (Homo sapiens): relations recorded in Comparative Toxicogenomics Database

PVRIG is affected by (-)-demecolcine [PMID 23649840]; Lactic Acid [PMID 30851411]; N(alpha)-methyl-L-tryptophan [PMID 31054353]; Resveratrol [PMID 23557933]; Vincristine [PMID 23649840]; acrylamide [PMID 32763439]; cadmium dichloride [PMID 26472689]; cisplatin [PMID 27392435]; ethyl methanesulfonate [PMID 23649840]; formaldehyde [PMID 23649840]; gold molecular entity [PMID 34973136]; methyl methanesulfonate [PMID 23649840]; nickel atom [PMID 24768652]; paracetamol [PMID 26690555]; sunitinib [PMID 31533062]; urethane [PMID 28818685]; valproic acid [PMID 29154799].